Compound: L-Methionylaminoacyl-tRNA
KEGG compound C03617

Properties:
- Formula: C17H28N2O12PSR3(C5H8O6PR)n

Reactions:
- N-Formyl-L-methionylaminoacyl-tRNA + H2O <=> Formate + L-Methionylaminoacyl-tRNA (R04268, EC 3.5.1.88)

Comment:
- Generic compound in reaction hierarchy

Cross-references:
- PubChem: 6401
